Regulated entity: MAP1S
Type: protein
Organism: Homo sapiens
Identifier: Q66K74
Protein name: Microtubule-associated protein 1S

Curated causal relations that act on it:
- CUL3 (Cullin-3) down-regulates the quantity of MAP1S by ubiquitination.
  Evidence (PMID 18680552; Mus musculus, brain): Gigaxonin is the substrate-specific adaptor for a new Cul3-E3-ubiquitin ligase family that promotes the proteasome dependent degradation of its partners MAP1B, MAP8 and tubulin cofactor B.